Organism: Polaromonas naphthalenivorans (strain CJ2)

Sub-pathway: riboflavin from 2-hydroxy-3-oxobutyl phosphate and 5-amino-6-(D-ribitylamino)uracil
Step 1 of 2: 6,7-dimethyl-8-ribityllumazine synthase, gene ribH (Pnap_2918), UniProt A1VRD9, EC 2.5.1.78
  (2S)-2-hydroxy-3-oxobutyl phosphate + 5-amino-6-(D-ribitylamino)uracil = 6,7-dimethyl-8-(1-D-ribityl)lumazine + phosphate + 2 H2O + H(+) [RHEA:26152]
  Evidence for the pathway: by sequence model

Pathway: riboflavin biosynthesis (cofactor biosynthesis) in Polaromonas naphthalenivorans (strain CJ2).
